MNXR154330: Acyl-CoA dehydrogenase (12:2(5Z,8Z))

Reaction: (2E,5Z,8Z)-dodecatrienoyl-CoA (MNXM1092810) + FADH2 (MNXM1105762) = (5Z,8Z)-dodecadienoyl-CoA (MNXM1092819) + FAD (MNXM1364149)
Not balanced or not checked.

The same reaction in each source database:
- BiGG ACOADH122_5Z8Z_m (Acyl-CoA dehydrogenase (12:2(5Z,8Z))): Flavin adenine dinucleotide reduced + (2E,5Z,8Z)-dodecatrienoyl-CoA = Flavin adenine dinucleotide oxidized + (5Z,8Z)-dodecadienoyl-CoA
